One subsystem of Swainston2016 - Reconstruction of human metabolic network (Recon 2.2) (BioModels MODEL1603150001), a genome-scale metabolic model of Homo sapiens: 15 reactions and 20 genes.

1. L-alanine transaminase, EC 2.6.1.2
   2-oxoglutarate(2-) + L-alanine <-> pyruvate + L-glutamate(1-)  (cytoplasm)
   Genes: GPT2 or GPT
   Evidence: PMID 11863375

2. glutamine synthetase, EC 6.3.1.2
   ammonium + ATP(4-) + L-glutamate(1-) -> ADP(3-) + H+ + phosphate + L-glutamine  (cytoplasm)
   Genes: LGSN or GLUL

3. Glutamate Decarboxylase, EC 4.1.1.15
   H+ + L-glutamate(1-) -> CO2 + gamma-aminobutyric acid  (cytoplasm)
   Genes: GAD1 or GAD2
   Evidence: PMID 1924293, 8088791
   Note: JLR- added h to balance

4. carbamoyl-phosphate synthase (ammonia) (mitochondria, EC 6.3.4.16
   2 ATP(4-) + hydrogencarbonate + ammonium -> 2 H+ + 2 ADP(3-) + phosphate + carbamoyl phosphate(2-)  (mitochondrion)
   Genes: CPS1
   Evidence: PMID 10347186, 12853138

5. glutaminase (mitochondrial), EC 3.5.1.2
   H2O + L-glutamine -> L-glutamate(1-) + ammonium  (mitochondrion)
   Genes: GLS2 or GLS
   Evidence: PMID 10719215, 12579526

6. 4-aminobutyrate transaminase, reversible (mitochondrial), EC 2.6.19.4
   2-oxoglutarate(2-) + gamma-aminobutyric acid <-> L-glutamate(1-) + 4-oxobutanoate  (mitochondrion)
   Genes: ABAT
   Evidence: PMID 10407778, 7721088

7. glutamate dehydrogenase (NAD) (mitochondrial), EC 1.4.1.3
   H2O + NAD(1-) + L-glutamate(1-) <-> H+ + 2-oxoglutarate(2-) + NADH(2-) + ammonium  (mitochondrion)
   Genes: GLUD1 or GLUD2
   Evidence: PMID 12324473, 3368458

8. glutamate dehydrogenase (NADP), mitochondrial, EC 1.4.1.4
   H2O + NADP(3-) + L-glutamate(1-) <-> H+ + NADPH(4-) + 2-oxoglutarate(2-) + ammonium  (mitochondrion)
   Genes: GLUD1 or GLUD2
   Evidence: PMID 12324473, 3368458

9. glutathione oxidoreductase, EC 1.8.1.7
   H+ + NADPH(4-) + glutathione disulfide(2-) -> NADP(3-) + 2 glutathionate(1-)  (mitochondrion)
   Genes: GSR
   Evidence: PMID 10708558, 15149466
   Note: NCD, TV This EC (1.6.4.2) is obsolete. The new EC is 1.8.1.7. http://www.genome.ad.jp/dbget-bin/www_bget?ec:1.6.4.2

10. Succinate-semialdehyde:NADP+ oxidoreductase Glutamate metabolism / Tyrosine metabolism / Butanoate metabolism EC:1.2.1.16
   H2O + NADP(3-) + 4-oxobutanoate -> 2 H+ + NADPH(4-) + succinate(2-)  (mitochondrion)
   Evidence: PMID 4066712, 7814412

11. 4-Aminobutyraldehyde:NAD+ oxidoreductase Urea cycle and metabolism of amino groups EC:1.2.1.3
   H2O + NADP(3-) + 4-ammoniobutanal <-> 2 H+ + NADPH(4-) + gamma-aminobutyric acid  (mitochondrion)
   Genes: ALDH3A2 or ALDH2 or ALDH1B1 or ALDH9A1 or ALDH7A1
   Evidence: PMID 10467734, 11790142, 4817964, 8155713, 8645224, 8786138

12. 4-aminobutanal:NAD+ 1-oxidoreductase; 4-aminobutyraldehyde:NAD+ oxidoreductase Urea cycle and metabolism of amino groups / beta-Alanine metabolism EC:1.2.1.3 EC:1.2.1.19
   H2O + NAD(1-) + 4-ammoniobutanal <-> 2 H+ + NADH(2-) + gamma-aminobutyric acid  (mitochondrion)
   Genes: ALDH3A2 or ALDH2 or ALDH1B1 or ALDH9A1 or ALDH7A1
   Evidence: PMID 2925663, 8155713, 8269919, 8786138, 9417993

13. Succinate-semialdehyde:NAD+ oxidoreductase Glutamate metabolism / Tyrosine metabolism / Butanoate metabolism EC:1.2.1.24 EC:1.2.1.16
   H2O + NAD(1-) + 4-oxobutanoate <-> 2 H+ + NADH(2-) + succinate(2-)  (mitochondrion)
   Genes: ALDH5A1
   Evidence: PMID 3190233, 656447, 7616245, 7814412

14. glutathione oxidoreductase, EC 1.8.1.7
   H+ + NADPH(4-) + glutathione disulfide(2-) -> NADP(3-) + 2 glutathionate(1-)  (cytoplasm)
   Genes: GSR
   Evidence: PMID 10708558
   Note: NCD, TV This EC (1.6.4.2) is obsolete. The new EC is 1.8.1.7. http://www.genome.ad.jp/dbget-bin/www_bget?ec:1.6.4.2

15. 1-pyrroline-5-carboxylate dehydrogenase, mitochondrial, EC 1.5.1.12
   2 H2O + NAD(1-) + 1-pyrroline-5-carboxylate -> H+ + NADH(2-) + L-glutamate(1-)  (mitochondrion)
   Genes: ALDH4A1
   Evidence: PMID 8621661, 9700195

Genes: ABAT, GPT2, GPT, CPS1, LGSN, GLUL, GAD1, GAD2, GLUD1, GLUD2, GLS2, GLS, GSR, ALDH4A1, ALDH5A1, ALDH3A2, ALDH2, ALDH1B1, ALDH9A1, ALDH7A1

Subsystem: Glutamate metabolism